Class: catalytic receptor

Ligands:
- compound 20 [PMID: 23489211] (inhibitor, inhibition; pIC50 5.6; human; PMID 23489211)
- compound 66 [PMID: 19788238] (inhibitor, inhibition; pIC50 8.5; human; PMID 19788238)

Target: EPH receptor A1
Family: Type XIII RTKs: Ephrin receptor family
Genes: human EPHA1; mouse Epha1; rat Epha1